a [pre-mRNA]-3'-adenosine-2',3'-cyclophosphate (cpd48885) in ModelSEED biochemistry

formula C10H10N5O9P2R, charge -2; SMILES *OP(=O)([O-])OC[C@H]1O[C@@H](n2cnc3c(N)ncnc32)[C@@H]2OP(=O)([O-])O[C@@H]21

MetaCyc Pre-mRNA-3-Adenosine-23-Cyclophosphate

Formed in:
- a [pre-mRNA] containing guanosine-adenosine pair <=> a 5'-hydroxy-guanosine-3'-[pre-mRNA] + a [pre-mRNA]-3'-adenosine-2',3'-cyclophosphate (rxn57336)
Consumed in:
- H2O + a [pre-mRNA]-3'-adenosine-2',3'-cyclophosphate <=> H+ + a [pre-mRNA]-3'-adenosine-3'-phosphate (rxn60140)